pyrene
Eisenia fetida, Comparative Toxicogenomics Database, MeSH C030984

Pyrene affects the activity of protein:
- CAT (PMID 18062320)

Pyrene results in increased activity of protein:
- CAT (PMID 22341400)

Pyrene results in increased expression of mRNA:
- TPT1 (PMID 22341400)

Interactions in context:
- pyrene promotes the reaction [CAT protein results in increased metabolism of Hydrogen Peroxide] (PMID 22341400)
